MIS12 complex
Type: complex
Organism: Homo sapiens
Identifier: SIGNOR-C362
Members: PMF1, NSL1, MIS12, DSN1

Targets:
1. MIS12 complex (complex) is a component of KMN network (complex). PMID 18007590